MNXR184177: reaction in the MetaNetX namespace

Reaction: ecdysone + Reduced flavin + O2 = Flavin + 20-hydroxyecdysone + H2O
Not balanced or not checked.
Compounds:
- ecdysone (MNXM727021; chebi:16688), C27H44O6, charge 0, SMILES C[C@H]([C@H](O)CCC(C)(C)O)[C@H]1CC[C@@]2(O)C3=CC(=O)[C@@H]4C[C@@H](O)[C@@H](O)C[C@]4(C)[C@H]3CC[C@]12C
- Reduced flavin (MNXM728242; seedM:cpd21035), C12H11N4O2*, charge 0, SMILES [*]N1C2=CC(C)=C(C)C=C2NC2C(=O)NC(=O)N=C21
- O2 (MNXM735438; chebi:15379), O2, charge 0, SMILES O=O
- Flavin (MNXM729101; seedM:cpd11630), C12H9N4O2*, charge 0, SMILES [*]N1C2=CC(C)=C(C)C=C2N=C2C(=O)NC(=O)N=C21
- 20-hydroxyecdysone (MNXM733386; metacycM:CPD-276), C27H44O7, charge 0, SMILES CC(C)(O)CC[C@@H](O)C(C)(O)[C@H]1CC[C@@]2(O)C3=CC(=O)[C@@H]4C[C@@H](O)[C@@H](O)C[C@]4(C)[C@H]3CC[C@]12C
- H2O (WATER; mnx:WATER), H2O, charge 0, SMILES [H]O[H]

The same reaction in each source database:
- ModelSEED rxn41669: O2 + Ecdysone + Reduced flavin = H2O + H+ + 20-Hydroxyecdysone + Flavin
